Curated lipid reactions of one Homo sapiens enzyme (SwissLipids):

- NAD+ + corticosterone => H+ + 21-hydroxypregn-4-ene-3,11,20-trione + NADH [RHEA:42205]
- NAD+ + cortisol => cortisone + NADH + H+ [RHEA:50209]

The entry described above is HSD11B2 (11-beta-hydroxysteroid dehydrogenase type 2, P80365), Homo sapiens.